A human signalling or metabolic network element (an asterisk marks a variant)

Definition
Cholesterol -- (CYP7A1,CYP7B1,CYP39A1) >> HSD3B7 >> CYP8B1 >> AKR1D1*

Steps
Step 1: Cholesterol is processed by (CYP7A1,CYP7B1,CYP39A1), then HSD3B7, then CYP8B1.
Step 2: The mutant AKR1D1* fails to act on the product of CYP8B1.

Variants
  6718v1 (AKR1D1*)  AKR1D1 deficiency

Metabolites
  Cholesterol (C00187)

Genes
  CYP7A1; cytochrome P450 family 7 subfamily A member 1 (GeneID 1581)
  CYP7B1; cytochrome P450 family 7 subfamily B member 1 (GeneID 9420)
  CYP39A1; cytochrome P450 family 39 subfamily A member 1 (GeneID 51302)
  HSD3B7; hydroxy-delta-5-steroid dehydrogenase, 3 beta- and steroid delta-isomerase 7 (GeneID 80270)
  CYP8B1; cytochrome P450 family 8 subfamily B member 1 (GeneID 1582)
  AKR1D1; aldo-keto reductase family 1 member D1 (GeneID 6718)

This network is AKR1D1 deficiency in bile acid biosynthesis.
KEGG network element N00809, Homo sapiens
Type: Variant

Network maps
  Bile acid biosynthesis (nt06022)

Diseases
  Congenital bile acid synthesis defect (H00628)

References
  Drury JE et al. Characterization of disease-related 5beta-reductase (AKR1D1) mutations reveals their potential to cause bile acid deficiency. J Biol Chem 285:24529-37 (2010) doi:10.1074/jbc.M110.127779
